L-histidine degradation into L-glutamate in Bradyrhizobium sp. (strain ORS 278)

Class: Amino-acid degradation

Sub-pathway: N-formimidoyl-L-glutamate from L-histidine
Step 1 of 3: Histidine ammonia-lyase, gene hutH (BRADO1604), UniProt A4YNK7, EC 4.3.1.3
  L-histidine = trans-urocanate + NH4(+) [RHEA:21232]
  Location: Cytoplasm
  Evidence for the pathway: by sequence model
Step 2 of 3: Urocanate hydratase, gene hutU (BRADO1605), UniProt A4YNK8, EC 4.2.1.49
  4-imidazolone-5-propanoate = trans-urocanate + H2O [RHEA:13101]
  Cofactors: NAD(+)
  Location: Cytoplasm
  Function: Catalyzes the conversion of urocanate to 4-imidazolone-5-propionate.
  Evidence for the pathway: by sequence model
Step 3 of 3: Imidazolonepropionase, gene hutI (BRADO1603), UniProt A4YNK6, EC 3.5.2.7
  4-imidazolone-5-propanoate + H2O = N-formimidoyl-L-glutamate [RHEA:23660]
  Cofactors: Zn(2+), Fe(3+)
  Location: Cytoplasm
  Evidence for the pathway: by sequence model
